Proposed illustrated scheme for TGFB3′s effects on follicular GCs
The Presence of TGFβ3 in Human Ovarian Intrafollicular Fluid and Its Involvement in Thromboxane Generation in Follicular Granulosa Cells through a Canonical TGFβRI, Smad2/3 Signaling Pathway and COX-2 Induction. Tsung-Hsuan Lai, et al. Int J Mol Sci. 2024 May;25(10). PMC11122310, F8

Proposed illustrated scheme for TGFβ3′s effects on follicular GCs. TGFβ3 binds TGFβ receptor II and I (RII and RI), leading to an activation of the canonical signaling pathway, including Smad2/3 phosphorylation and translocation to the cell nucleus. The activated Smad2/3 acts as a transcription factor to drive COX-2 mRNA and protein induction, which then triggers TXA2 generation and secretion into extracellular space. The indicates a pharmacological and/or siRNA intervention used in this study
